Pathway: 7-cyano-7-deazaguanine biosynthesis
Organism: Caulobacter vibrioides (strain NA1000 / CB15N) (Caulobacter crescentus)

Class: Purine metabolism

Member: 7-cyano-7-deazaguanine synthase, gene queC (CCNA_03262), UniProt B8H3X3, EC 6.3.4.20
  7-carboxy-7-carbaguanine + NH4(+) + 2 ATP => 7-cyano-7-carbaguanine + 2 AMP + 2 diphosphate + 2 H(+) [RHEA:27982]
  7-carboxy-7-carbaguanine + ATP + H(+) => 7-carboxyadenylyl-7-carbaguanine + diphosphate [RHEA:85175]
  7-carboxyadenylyl-7-carbaguanine + NH4(+) => 7-amido-7-carbaguanine + AMP + 2 H(+) [RHEA:85179]
  7-amido-7-carbaguanine + ATP => 7-iminomethyladenylyl-7-carbaguanine + diphosphate [RHEA:85183]
  7-iminomethyladenylyl-7-carbaguanine => 7-cyano-7-carbaguanine + AMP + H(+) [RHEA:85187]
  Cofactors: Zn(2+)
  Evidence for the pathway: by sequence model
